Pathway figure: De-novo sphingolipid synthesis pathway
Paper: Deoxysphingoid bases as plasma markers in Diabetes mellitus. Mariana Bertea, et al. Lipids Health Dis. 2010;9:84-84. PMC2931514, F1

Caption: De-novo sphingolipid synthesis pathway. De-novo ceramide synthesis involves several steps. Serine Palmitoyltransferase (SPT) catalyzes the initial conjugation of palmitoyl-CoA with L-serine to form 3-keto-sphinganine which is subsequently reduced to sphinganine (SA). SA is acetylated by ceramide synthase (CerS) and desaturated by ceramide desaturase (DES) to form ceramide. The degradation pathway starts with the deacetylation of ceramide by ceramidase. The sphingosine (SO) formed is then phosphorylated by SO-Kinase and finally degraded to hexadecenal and phosphoethanolamine by the action of the sphingosine-1-phospate lyase (SO1P-lyase).
